Pathway: GMP biosynthesis
Organism: Methanosarcina barkeri (strain Fusaro / DSM 804)

Class: Purine metabolism

Sub-pathway: GMP from XMP (L-Gln route)
Step 1 of 1: GMP synthase [glutamine-hydrolyzing] subunit A, gene guaAA (Mbar_A0919), UniProt Q46E00, EC 6.3.5.2
  XMP + L-glutamine + ATP + H2O = GMP + L-glutamate + AMP + diphosphate + 2 H(+) [RHEA:11680]
  Evidence for the pathway: by sequence model
Step 1 of 1: GMP synthase [glutamine-hydrolyzing] subunit B, gene guaAB (Mbar_A1178), UniProt Q46D96, EC 6.3.5.2
  XMP + L-glutamine + ATP + H2O = GMP + L-glutamate + AMP + diphosphate + 2 H(+) [RHEA:11680]
  Function: Catalyzes the synthesis of GMP from XMP.
  Evidence for the pathway: by sequence model
